Nucleoside triphosphatase nudI (nudI, b2251, UniProt P52006)

Organism: Escherichia coli K-12 MG1655
EC: 3.6.1.9, 3.6.1.12, 3.6.1.-, 3.6.1.23
Location: Cytoplasmic
General function: Involved in hydrolase activity, acting on acid anhydrides, in phosphorus-containing anhydrides
Specific function: Catalyzes the hydrolysis of nucleoside triphosphates, with a preference for pyrimidine deoxynucleoside triphosphates (dUTP, dTTP and dCTP)

Reactions:
Nucleoside triphosphate + Water => nucleoside monophosphate + Pyrophosphate

Metabolites:
5-Thymidylic acid; dCMP; dCTP; Deoxyuridine triphosphate; dUMP; Hydrogen ion; Phosphate; Pyrophosphate; Thymidine 5'-triphosphate; Water

Gene Ontology:
Function: catalytic activity; hydrolase activity

References:
PMID 9278503, PMID 16738553, PMID 17768363, PMID 16766526, PMID 9205837